EXOC4 (exocyst complex component 4)
Signalling relations curated in SPIKE. Organism: Homo sapiens.

- Interacts with: BIRC6 (IP) [PMID 18329369]; EXOC1 (Y2H) [PMID 17043677, 17145710]; DTNBP1 (Y2H) [PMID 17043677]; MYC (IP) [PMID 17353931]; MED29 (Y2H) [PMID 17145710]; NFKBIB (Y2H) [PMID 14743216, 17145710]; EXOC5 (IP) [PMID 16713569]